OVOL1-AS1 (Homo sapiens): relations recorded in Comparative Toxicogenomics Database

OVOL1-AS1 is affected by Lactic Acid [PMID 30851411]; sodium arsenite [PMID 29301061].